# Module M10.19: transport

Organism: Corynebacterium glutamicum ATCC 13032
Source: Abasy Atlas
Method: natural decomposition of the regulatory network into locally independent modules

Genes:
- cg2290: glyoxalase/bleomycin resistance protein/dioxygenase
- cg2675: ABC transporter ATPase
- cg2676: ABC-type dipeptide/oligopeptide/nickel transport systems, permease component
- cg2677: ABC-type dipeptide/oligopeptide/nickel transport system, permease component
- cg2678: ABC-type dipeptide/oligopeptide/nickel transport systems, component
- cg2766: MarR family transcriptional regulator

Enriched processes: transport (GO:0006810, q = 2.3e-02)
